quetiapine
Type: synthetic organic, approved drug

Targets:
5-HT1A receptor [HTR1A] (agonist, full agonist; pKi 6.5-6.6; human; PMID 9760039, 8935801)
5-HT1D receptor [HTR1D] (agonist, full agonist; pKi 5.7; human; PMID 8935801)
5-ht1e receptor [HTR1E] (agonist, full agonist; pKi 5.9; human; PMID 8935801)
5-HT1F receptor [HTR1F] (agonist, full agonist; pKi 5.6; human; PMID 8935801)
5-HT2A receptor [HTR2A] (agonist, full agonist; pKi 7.0; human; PMID 8935801)
5-HT2A receptor [HTR2A] (antagonist; pKi 6.4-7.0; human; PMID 12629531, 12176106)
D2 receptor [DRD2] (antagonist; pKi 7.2; human; PMID 9430133)
H1 receptor [HRH1] (antagonist; pKi 8.0-8.7; human; PMID 8935801, 12629531)
NET [SLC6A2] (inhibitor, inhibition; pKi 6.0; human; PMID 18059438)